Candidate Homo sapiens genes, from OCR of the figure and alias matching: MSC, PTEN, TRAF6, MTOR, BAD, NDUFA13

Caption: Schematic view of the AP-1 and PKB signaling pathways between MSCs and HCC cells in inflammation microenvironment. The pathway AP-1 transcription factor activates through various factors, including viral proteins, necrotic factors that produce ROS, IL-1α/β and TGF-β produced from MSCs, and TRAF6 is activated from the TLR inflammatory pathway. MSCs inhibit PKB pathogenic pathway so that the tumor cell goes to apoptosis
Paper: Mesenchymal stromal cells induce inhibitory effects on hepatocellular carcinoma through various signaling pathways. Jafar Ai, et al. Cancer Cell Int. 2019;19:329. PMC6894473, F3
Pathway figure: Schematic view of the AP-1 and PKB signaling pathways between MSCs and HCC cells in inflammation microenvironment
